Tryptophan metabolism in Escherichia coli
Subsystem of Escherichia coli str. B substr. BL21(DE3) (BioModels MODEL2408040002), a genome-scale metabolic model of Escherichia coli. It holds 4 reactions and 6 genes.
The model assigns no subsystems; reactions are grouped by the KEGG pathway of their KEGG reaction, so a group may be only a fragment of its pathway.

reaction | equation | compartment | EC | gene rule | PMID
Tryptophanase (L-tryptophan) | H2O + L-Tryptophan ⇌ Indole + Ammonium + Pyruvate | cytosol | 4.1.99.1 | tnaA [ECD_03592] | -
Acetyl-CoA C-acetyltransferase | 2 Acetyl-CoA ⇌ Acetoacetyl-CoA + CoA | cytosol | 2.3.1.9 | fadI [ECD_02266] or atoB [ECD_02151] or fadA [ECD_03736] | -
3-hydroxyacyl-CoA dehydrogenase (acetoacetyl-CoA) | Acetoacetyl-CoA + H+ + NADH ⇌ (S)-3-Hydroxybutanoyl-CoA + NAD+ | cytosol | 1.1.1.35 | fadB [ECD_03737] or fadJ [ECD_02265] | -
3-hydroxyacyl-CoA dehydratase (3-hydroxybutanoyl-CoA) | (S)-3-Hydroxybutanoyl-CoA ⇌ Crotonoyl-CoA + H2O | cytosol | 4.2.1.150, 4.2.1.17, 4.2.1.55 | fadJ [ECD_02265] or fadB [ECD_03737] | -

Genes: tnaA, fadJ, fadB, fadI, atoB, fadA